Phospholipid metabolism in Xenopus laevis (African clawed frog)

Class: Lipid metabolism

Member: Lysophospholipid acyltransferase LPCAT4, gene lpcat4, UniProt Q6DCK1, EC 2.3.1.23, 2.3.1.n6, 2.3.1.121, 2.3.1.67, 2.3.1.n7
  a 1-acyl-sn-glycero-3-phosphoethanolamine + an acyl-CoA = a 1,2-diacyl-sn-glycero-3-phosphoethanolamine + CoA [RHEA:32995]
  a 1-O-(1Z-alkenyl)-sn-glycero-3-phosphoethanolamine + an acyl-CoA = a 1-O-(1Z-alkenyl)-2-acyl-sn-glycero-3-phosphoethanolamine + CoA [RHEA:16245]
  a 1-acyl-sn-glycero-3-phosphocholine + an acyl-CoA = a 1,2-diacyl-sn-glycero-3-phosphocholine + CoA [RHEA:12937]
  a 1-O-alkyl-sn-glycero-3-phosphocholine + acetyl-CoA = a 1-O-alkyl-2-acetyl-sn-glycero-3-phosphocholine + CoA [RHEA:18461]
  a 1-acyl-sn-glycero-3-phospho-L-serine + an acyl-CoA = a 1,2-diacyl-sn-glycero-3-phospho-L-serine + CoA [RHEA:33191]
  Location: Endoplasmic reticulum membrane; Multi-pass membrane protein
  Function: Displays acyl-CoA-dependent lysophospholipid acyltransferase activity with a subset of lysophospholipids as substrates. Prefers long chain acyl-CoAs (C16, C18) as acyl donors (By similarity).
Member: Membrane-bound acylglycerophosphatidylinositol O-acyltransferase mboat7, gene mboat7, UniProt Q5U4T9, EC 2.3.1.-
  a 1-acyl-sn-glycero-3-phospho-(1D-myo-inositol) + (5Z,8Z,11Z,14Z)-eicosatetraenoyl-CoA => a 1-acyl-2-(5Z,8Z,11Z,14Z-eicosatetraenoyl)-sn-glycero-3-phospho-(1D-myo-inositol) + CoA [RHEA:37015]
  (5Z,8Z,11Z,14Z)-eicosatetraenoyl-CoA + 1-hexadecanoyl-sn-glycero-3-phosphocholine => 1-hexadecanoyl-2-(5Z,8Z,11Z,14Z-eicosatetraenoyl)-sn-glycero-3-phosphocholine + CoA [RHEA:35999]
  a 1-acyl-sn-glycero-3-phospho-(1D-myo-inositol) + an acyl-CoA => a 1,2-diacyl-sn-glycero-3-phospho-(1D-myo-inositol) + CoA [RHEA:33195]
  1-octadecanoyl-sn-glycero-3-phospho-(1D-myo-inositol) + (5Z,8Z,11Z,14Z)-eicosatetraenoyl-CoA => 1-octadecanoyl-2-(5Z,8Z,11Z,14Z-eicosatetraenoyl)-sn-glycero-3-phospho-(1D-myo-inositol) + CoA [RHEA:36835]
  Location: Endoplasmic reticulum membrane; Multi-pass membrane protein
  Evidence for the pathway: by similarity
Member: Phospholipid phosphatase 5, gene plpp5, UniProt Q6GQ62, EC 3.1.3.4, 3.6.1.75
  a 1,2-diacyl-sn-glycerol 3-diphosphate + H2O => a 1,2-diacyl-sn-glycero-3-phosphate + phosphate + H(+) [RHEA:27449]
  a 1,2-diacyl-sn-glycero-3-phosphate + H2O => a 1,2-diacyl-sn-glycerol + phosphate [RHEA:27429]
  1,2-dioctanoyl-sn-glycero-3-diphosphate + H2O => 1,2-dioctanoyl-sn-glycero-3-phosphate + phosphate + H(+) [RHEA:42856]
  1,2-dioctanoyl-sn-glycero-3-phosphate + H2O => 1,2-dioctanoyl-sn-glycerol + phosphate [RHEA:42860]
  1-(9Z-octadecenoyl)-sn-glycero-3-phosphate + H2O => 1-(9Z-octadecenoyl)-sn-glycerol + phosphate [RHEA:39835]
  Regulation: Magnesium-independent phospholipid phosphatase. Inhibited by N-ethylmaleimide.
  Location: Cell membrane; Multi-pass membrane protein
  Evidence for the pathway: by similarity
